A compound

Properties:
- Formula: C21H24NO5
- Exact mass: 370.1654
- Mol weight: 370.42

Reactions:
- (S)-cis-N-Methylcanadine + [Reduced NADPH---hemoprotein reductase] + Oxygen <=> this compound + [Oxidized NADPH---hemoprotein reductase] + H2O (R11687, EC 1.14.14.166)
- this compound + [Reduced NADPH---hemoprotein reductase] + Oxygen <=> (13S,14R)-1,13-Dihydroxy-cis-N-methylcanadine + [Oxidized NADPH---hemoprotein reductase] + H2O (R11688, EC 1.14.14.163)

Pathways:
- Isoquinoline alkaloid biosynthesis (map00950)
- Metabolic pathways (map01100)
- Biosynthesis of secondary metabolites (map01110)

Modules:
- Noscapine biosynthesis, (S)-reticuline => noscapine (M00946)

The compound described above: (S)-1-Hydroxy-cis-N-methylcanadine
KEGG compound C21586

Cross-references:
- PubChem: 340125646
- ChEBI: 141633
